Possible Homo sapiens genes, matched automatically to the figure's text: CXCR2, YAP1, STAT3

Caption: A schematic representation showing a possible mechanism of YAP1-driven induction of immunosuppression in UCB mediated by the IL-6/STAT3 pathway
Paper: YAP1 induces bladder cancer progression and promotes immune evasion through IL-6/STAT3 pathway and CXCL deregulation. Pritam Sadhukhan, et al. J Clin Invest. 2024 Nov 21;135(2). PMC11735109, F11
Pathway figure: Schematic representation showing a possible mechanism of YAP1-driven induction of immunosuppression in UCB mediated by the IL-6/STAT3 pathway
